Betazole Action Pathway
Source: PathBank, through Pathway Commons. Organism: Homo sapiens.
The pairs below are inferred automatically from reactions and complexes. Any citations are for those, not for the pair itself.

Network:
- Each of water, carbon dioxide is consumed under control of CA1 [PMID 7574487, 11101628, 11172051, 11676494, 14600151].
- water is used to produce hydron; hydrogencarbonate [PMID 7011879, 7574487, 7672338, 10677517, 10938543, 11101628 and 10 more].
- carbon dioxide is used to produce hydron; hydrogencarbonate [PMID 120192, 234739, 1311094, 1554744, 2111324, 2169869 and 48 more].
- CA1 controls production of hydron; hydrogencarbonate [PMID 7574487, 11101628, 11172051, 11676494, 14600151].
- water reacts with carbon dioxide [PMID 7011879, 7574487, 7672338, 10677517, 10938543, 11101628 and 10 more].
- CLCNKA controls transport of the chemical chloride [PMID 1315307, 1321750, 1379744, 1664410, 1849271, 2155780 and 47 more].
- CLIC2 controls transport of the chemical chloride.
- Found in complexes with one another: ATP4A, ATP4B [PMID 14681455, 17255364, 19064992].

Genes (5): ATP4A, ATP4B, CA1, CLCNKA, CLIC2
Small molecules (5): carbon dioxide; chloride; hydrogencarbonate; hydron; water